MNXR180559: JM_Cre_626

Reaction: ATP [side 1] + alanine [side 2] = ADP [side 1] + alanine [side 1]
Not balanced or not checked. Transport between compartments.
Compounds:
- ATP (MNXM3; chebi:30616), C10H12N5O13P3, charge -4, SMILES NC1=NC=NC2=C1N=CN2[C@@H]1O[C@H](COP(=O)([O-])OP(=O)([O-])OP(=O)([O-])[O-])[C@@H](O)[C@H]1O
- alanine (MNXM733981; chebi:16449), C3H7NO2, charge 0, SMILES CC(N)C(=O)O
- ADP (MNXM40333; chebi:456216), C10H12N5O10P2, charge -3, SMILES NC1=NC=NC2=C1N=CN2[C@@H]1O[C@H](COP(=O)([O-])OP(=O)([O-])[O-])[C@@H](O)[C@H]1O

The same reaction in each source database:
- ModelSEED rxn34107 (JM_Cre_626): ATP [inside] + Alanine [outside] = ADP [inside] + Alanine [inside]
